Organism: Wigglesworthia glossinidia brevipalpis

Sub-pathway: UDP from UMP (UMPK route)
Step 1 of 1: Uridylate kinase, gene pyrH (WIGBR3900), UniProt Q8D2G4, EC 2.7.4.22
  UMP + ATP = UDP + ADP [RHEA:24400]
  Regulation: Inhibited by UTP.
  Location: Cytoplasm
  Function: Catalyzes the reversible phosphorylation of UMP to UDP.
  Evidence for the pathway: by sequence model

Sub-pathway: CTP from UDP
Step 2 of 2: CTP synthase, gene pyrG (WIGBR3540), UniProt Q8D2K0, EC 6.3.4.2
  UTP + L-glutamine + ATP + H2O = CTP + L-glutamate + ADP + phosphate + 2 H(+) [RHEA:26426]
  L-glutamine + H2O = L-glutamate + NH4(+) [RHEA:15889]
  UTP + NH4(+) + ATP = CTP + ADP + phosphate + 2 H(+) [RHEA:16597]
  Regulation: Allosterically activated by GTP, when glutamine is the substrate; GTP has no effect on the reaction when ammonia is the substrate. The allosteric effector GTP functions by stabilizing the protein conformation that binds the tetrahedral intermediate(s) formed during glutamine hydrolysis. Inhibited by the product CTP, via allosteric rather than competitive inhibition.
  Function: Catalyzes the ATP-dependent amination of UTP to CTP with either L-glutamine or ammonia as the source of nitrogen. Regulates intracellular CTP levels through interactions with the four ribonucleotide triphosphates.
  Evidence for the pathway: by sequence model

Pathway: CTP biosynthesis via de novo pathway (pyrimidine metabolism) in Wigglesworthia glossinidia brevipalpis.
